pyrene
organism not stated, Comparative Toxicogenomics Database, MeSH C030984

Pyrene results in decreased activity of protein:
- CYP1A1, CYP1A2 (PMID 19563207)

Interactions in context:
- pyrene binds to and results in increased activity of AHR protein (PMID 17962083)
- CYP2C9 protein affects the hydroxylation of pyrene (PMID 15044613)
- CYP3A4 protein affects the metabolism of pyrene (PMID 15910734)
- CYP3A4 protein results in increased oxidation of pyrene (PMID 10997940)
- Magnesium Chloride affects the reaction [CYP3A4 protein results in increased oxidation of pyrene] (PMID 10997940)
- Testosterone affects the reaction [CYP3A4 protein affects the metabolism of pyrene] (PMID 15910734)
